Phosphatidylglycerol biosynthesis in Staphylococcus aureus (strain COL)

Class: Phospholipid metabolism

Sub-pathway: phosphatidylglycerol from CDP-diacylglycerol
Step 1 of 2: CDP-diacylglycerol--glycerol-3-phosphate 3-phosphatidyltransferase, gene pgsA (SACOL1302), UniProt Q5HGE8, EC 2.7.8.5
  a CDP-1,2-diacyl-sn-glycerol + sn-glycerol 3-phosphate = a 1,2-diacyl-sn-glycero-3-phospho-(1'-sn-glycero-3'-phosphate) + CMP + H(+) [RHEA:12593]
  Location: Cell membrane; Multi-pass membrane protein
  Function: This protein catalyzes the committed step to the synthesis of the acidic phospholipids.
